Possible Homo sapiens genes, matched automatically to the figure's text: ACE2, HSR, MAS1, NR5A1, HSPA1A, HSPA1B, MAPK8, MAPK9, MAPK10, NFKB1

Caption: Possible role of elevated plasma eHSP70 and a lower HSR in a SARS-CoV-2 infection. In several cells, infection caused by SARS-CoV-2 might lead to downregulation of ACE2. This would decrease the production of angiotensin (1–7) and the activation of the MAS receptor. MAS receptor activation induces anti-inflammatory responses and, in addition, by the activation of SIRT1, stimulates the HSR pathway []. Without this axis, the HSR is diminished and the inhibitory effect of intracellular HSP72 over NF-κB is absent, leading to a disrupted inflammatory resolution. The cytokine storm induces direct damage on cells/tissues and activates, along with the increased sympathetic tonus, the release of HSP72 to the extracellular environment (eHSP72) []. Extracellular HSP72 might reinforce the inflammatory system and induce activation of TLR (Toll-like receptors, particularly TLR4) in several cell types, including pancreatic beta cells and skeletal muscle []. The chronic activation of the TLRs by eHSP72 might reduce the capacity of the HSR activation, worsening the inflammatory response and altering metabolic status.
Paper: Elevated Extracellular HSP72 and Blunted Heat Shock Response in Severe COVID-19 Patients. Mariana Kras Borges Russo, et al. Biomolecules. 2022 Oct;12(10):1374. PMC9599720, F6
Pathway figure: Elevated Extracellular HSP72 and Blunted Heat Shock Response in Severe COVID-19 Patients
